Pathway: (R)-pantothenate biosynthesis
Organism: Coxiella burnetii (strain RSA 331 / Henzerling II)

Class: Cofactor biosynthesis

Sub-pathway: (R)-pantothenate from (R)-pantoate and beta-alanine
Step 1 of 1: Pantothenate synthetase, gene panC (COXBURSA331_A0530), UniProt A9NBP1, EC 6.3.2.1
  (R)-pantoate + beta-alanine + ATP = (R)-pantothenate + AMP + diphosphate + H(+) [RHEA:10912]
  Location: Cytoplasm
  Evidence for the pathway: by sequence model
